# CREB3L2 (cAMP responsive element binding protein 3 like 2)

Organism: Homo sapiens
Source: CollecTRI
Content: signed transcription factor to target gene interactions collected from curated and text-mined resources

Targets with no sign in the literature, counted as activated by default (2):
- BDNF (brain derived neurotrophic factor): ExTRI; PMID 23842743
- SEC24C (SEC24 homolog C, COPII component): ExTRI; PMID 21729877
